Bad-Gck-Ppp1cc-Prkaca-Wasf1 complex
Organism: Mus musculus
Source: CORUM 5.0

Subunits:
- Bad
- Gck
- Ppp1cc
- Prkaca
- Wasf1